Glycolysis in Lactobacillus delbrueckii subsp. bulgaricus (strain ATCC 11842 / DSM 20081 / BCRC 10696 / JCM 1002 / NBRC 13953 / NCIMB 11778 / NCTC 12712 / WDCM 00102 / Lb 14)

Class: Carbohydrate degradation

Sub-pathway: D-glyceraldehyde 3-phosphate and glycerone phosphate from D-glucose
Step 2 of 4: Glucose-6-phosphate isomerase, gene pgi (Ldb0692), UniProt Q1GAY0, EC 5.3.1.9
  alpha-D-glucose 6-phosphate = beta-D-fructose 6-phosphate [RHEA:11816]
  Location: Cytoplasm
  Function: Catalyzes the reversible isomerization of glucose-6-phosphate to fructose-6-phosphate.
  Evidence for the pathway: by sequence model

Sub-pathway: D-glyceraldehyde 3-phosphate from glycerone phosphate
Step 1 of 1: Triosephosphate isomerase, gene tpiA (Ldb0637), UniProt Q1GB25, EC 5.3.1.1
  D-glyceraldehyde 3-phosphate = dihydroxyacetone phosphate [RHEA:18585]
  Location: Cytoplasm
  Function: Involved in the gluconeogenesis. Catalyzes stereospecifically the conversion of dihydroxyacetone phosphate (DHAP) to D-glyceraldehyde-3-phosphate (G3P).
  Evidence for the pathway: by sequence model

Sub-pathway: pyruvate from D-glyceraldehyde 3-phosphate
Step 2 of 5: Phosphoglycerate kinase, gene pgk (Ldb0636), UniProt Q1GB26, EC 2.7.2.3
  (2R)-3-phosphoglycerate + ATP = (2R)-3-phospho-glyceroyl phosphate + ADP [RHEA:14801]
  Location: Cytoplasm
  Evidence for the pathway: by sequence model
Step 4 of 5: Enolase, gene eno (Ldb1294), UniProt Q1G9S9, EC 4.2.1.11
  (2R)-2-phosphoglycerate = phosphoenolpyruvate + H2O [RHEA:10164]
  Cofactors: Mg(2+)
  Location: Cytoplasm. Secreted. Cell surface
  Evidence for the pathway: by sequence model
